EGFR signalling pathway
Design and discovery of novel monastrol-1,3,5-triazines as potent anti-breast cancer agent via attenuating Epidermal Growth Factor Receptor tyrosine kinase. Jitendra Kumar Srivastava, et al. Sci Rep. 2017;7:5851. PMC5517562, F1
